Pathway: S-adenosylmethioninamine biosynthesis
Organism: Daucus carota (Wild carrot)

Class: Amine and polyamine biosynthesis

Sub-pathway: S-adenosylmethioninamine from S-adenosyl-L-methionine
Step 1 of 1: S-adenosylmethionine decarboxylase proenzyme, gene SAMDC, UniProt Q9AXE3, EC 4.1.1.50
  S-adenosyl-L-methionine + H(+) = S-adenosyl 3-(methylsulfanyl)propylamine + CO2 [RHEA:15981]
  Cofactors: pyruvate
